L-lysine biosynthesis via DAP pathway in Bordetella parapertussis (strain 12822 / ATCC BAA-587 / NCTC 13253)

Class: Amino-acid biosynthesis

Sub-pathway: (S)-tetrahydrodipicolinate from L-aspartate
Step 4 of 4: 4-hydroxy-tetrahydrodipicolinate reductase, gene dapB (BPP3496), UniProt Q7W510, EC 1.17.1.8
  (S)-2,3,4,5-tetrahydrodipicolinate + NAD(+) + H2O = (2S,4S)-4-hydroxy-2,3,4,5-tetrahydrodipicolinate + NADH + H(+) [RHEA:35323]
  (S)-2,3,4,5-tetrahydrodipicolinate + NADP(+) + H2O = (2S,4S)-4-hydroxy-2,3,4,5-tetrahydrodipicolinate + NADPH + H(+) [RHEA:35331]
  Location: Cytoplasm
  Evidence for the pathway: by sequence model

Sub-pathway: LL-2,6-diaminopimelate from (S)-tetrahydrodipicolinate (succinylase route)
Step 1 of 3: 2,3,4,5-tetrahydropyridine-2,6-dicarboxylate N-succinyltransferase, gene dapD (BPP1995), UniProt Q7W8Y2, EC 2.3.1.117
  (S)-2,3,4,5-tetrahydrodipicolinate + succinyl-CoA + H2O = (S)-2-succinylamino-6-oxoheptanedioate + CoA [RHEA:17325]
  Location: Cytoplasm
  Evidence for the pathway: by sequence model
Step 3 of 3: Succinyl-diaminopimelate desuccinylase, gene dapE (BPP1994), UniProt Q7W8Y3, EC 3.5.1.18
  N-succinyl-(2S,6S)-2,6-diaminopimelate + H2O = (2S,6S)-2,6-diaminopimelate + succinate [RHEA:22608]
  Cofactors: Zn(2+), Co(2+)
  Evidence for the pathway: by sequence model
